L-arabinose degradation via L-ribulose in Shouchella clausii (strain KSM-K16) (Alkalihalobacillus clausii)

Class: Carbohydrate degradation

Sub-pathway: D-xylulose 5-phosphate from L-arabinose (bacterial route)
Step 1 of 3: L-arabinose isomerase, gene araA (ABC0408), UniProt Q5WL05, EC 5.3.1.4
  beta-L-arabinopyranose = L-ribulose [RHEA:14821]
  Cofactors: Mn(2+)
  Function: Catalyzes the conversion of L-arabinose to L-ribulose.
  Evidence for the pathway: by sequence model
Step 2 of 3: Ribulokinase, gene araB (ABC0407), UniProt Q5WL06, EC 2.7.1.16
  D-ribulose + ATP = D-ribulose 5-phosphate + ADP + H(+) [RHEA:17601]
  L-ribulose + ATP = L-ribulose 5-phosphate + ADP + H(+) [RHEA:22072]
  Evidence for the pathway: by sequence model
